EC 3.1.1.72: acetylxylan esterase (BRENDA) (part 3 of 6)
Reaction: acetylxylan + 3 H2O = 3 acetic acid + xylan

Martinez-Martinez, I.; Montoro-Garcia, S.; Lozada-Ramirez, J.D.; Sanchez-Ferrer, A.; Garcia-Carmona, F. A colorimetric assay for the determination of acetyl xylan esterase or cephalosporin C acetyl esterase activities using 7-amino cephalosporanic acid, cephalosporin C, or acetylated xylan as substrate (2007), Anal. Biochem., 369, 210-217.
Organisms: Bacillus pumilus, Bacillus pumilus CECT 5072
Protein: CECT 5072 [Bacillus pumilus, Bacillus pumilus CECT 5072]
Substrates and products: 7-aminocephalosporanic acid + H2O -> ? [Bacillus pumilus, Bacillus pumilus CECT 5072]; acetylxylanacetate + ? -> ? [Bacillus pumilus, Bacillus pumilus CECT 5072]; cephalosporin C + H2O -> deacetylcephalosporin C + acetate [Bacillus pumilus, Bacillus pumilus CECT 5072]
Cloning: expression in Escherichia coli Rosetta (DE3) [Bacillus pumilus]
Application: analysis (colorimetric method based on the color changes produced in a pH indicator occurring during the deacetylating reaction of 7-aminocephalosporanic acid, cephalosporin C, or acetylated xylan caused by acetyl xylan esterase from Bacillus pumilus CECT 5072) [Bacillus pumilus]
Names used: AXE [Bacillus pumilus]

Biely, P.; Mastihubova, M.; Puchart, V. The vicinal hydroxyl group is prerequisite for metal activation of Clostridium thermocellum acetylxylan esterase (2007), Biochim. Biophys. Acta, 1770, 565-570.
Organisms: Acetivibrio thermocellus
Protein: Cthe_3063 (A3DJY0)
Substrates and products: 2,4-di-O-acetyl-methyl beta-D-xylopyranoside + H2O -> ?; 2-O-acetyl-4-nitrophenyl beta-D-xylopyranoside + H2O -> acetate + 4-nitrophenyl-beta-D-xylopyranoside; 3,4-di-O-acetyl-methyl beta-D-xylopyranoside + H2O -> ?
Metals and ions: Co2+ (activation, the vicinal hydroxyl group is prerequisite for metal activation of Clostridium thermocellum acetylxylan esterase)
Names used: CtAxe

Morley, K.L.; Chauve, G.; Kazlauskas, R.; Dupont, C.; Shareck, F.; Marchessault, R.H. Acetyl xylan esterase-catalyzed deacetylation of chitin and chitosan (2006), Carbohydr. Polym., 63, 310-315.
Organisms: Streptomyces lividans
Protein: axeA (Q54413) (precursor)
Substrates and products: acetylated chitin + H2O -> acetate + chitin (enzymatic deacetylation of chitinous substrates by AxeA is influenced by both substrate accessibility and mode of enzyme action. Barely acts on solid pure chitin whatever its form: native alpha-chitin and whiskers or native beta-chitin. But when chemically treated in strong alkali, chitin is partially deacetylated. The longer the alkali treatment, the more efficient the deacetylation of alkali-treated chitins)
Names used: AxeA

Ding, S.; Cao, J.; Zhou, R.; Zheng, F. Molecular cloning, and characterization of a modular acetyl xylan esterase from the edible straw mushroom Volvariella volvacea (2007), FEMS Microbiol. Lett., 274, 304-310.
Organisms: Volvariella volvacea, Volvariella volvacea V14
Protein: Q09IZ4 [Volvariella volvacea, Volvariella volvacea V14]
Substrates and products: 4-methylumbelliferyl acetate + H2O -> 4-methylumbelliferone + acetate [Volvariella volvacea, Volvariella volvacea V14]; acetylxylan + H2O -> ? [Volvariella volvacea, Volvariella volvacea V14]; beta-D-xylose tetraacetate + H2O -> ? [Volvariella volvacea, Volvariella volvacea V14]; alpha-naphthyl acetate is a poor substrate for the enzyme and is hydrolyzed at only 1.8% of the rate observed with xylose tetraacetate. No activity is detectable on p-nitrophenyl acetate [Volvariella volvacea, Volvariella volvacea V14]
KM: 0.3077 mM for 4-yethylumbelliferyl acetate (pH 7.5, 50°C) [Volvariella volvacea]
Source tissue: mycelium [Volvariella volvacea]
Subunits: x * 39900, calculated from sequence [Volvariella volvacea]
Molecular weight: 39900 Da (x * 39900, calculated from sequence) [Volvariella volvacea]
pH optimum: 8 (hydrolysis of 4-methylumbelliferyl acetate) [Volvariella volvacea]
pH range: 7.5-10 (pH 7.5: about 40% of maximal activity, pH 10: about 40% of maximal activity, hydrolysis of 4-methylumbelliferyl acetate) [Volvariella volvacea]
Temperature optimum: 60 °C (hydrolysis of 4-methylumbelliferyl acetate) [Volvariella volvacea]
Temperature range: 30-70 °C (30°C: about 50% of maximal activity, 70°C: about 90% of maximal activity, hydrolysis of 4-methylumbelliferyl acetate) [Volvariella volvacea]
Cloning: expression in Pichia pastoris [Volvariella volvacea]
Names used: Vvaxe1 [Volvariella volvacea]

Colombres, M.; Garate, J.A.; Lagos, C.F.; Araya-Secchi, R.; Norambuena, P.; Quiroz, S.; Larrondo, L.; Perez-Acle, T.; Eyzaguirre, J. An eleven amino acid residue deletion expands the substrate specificity of acetyl xylan esterase II (AXE II) from Penicillium purpurogenum (2008), J. Comput. Aided Mol. Des., 22, 19-28.
Organisms: Talaromyces purpureogenus
Protein: axe-2 (O59893) (AXE2 precursor)
Substrates and products: 1-naphthyl acetate + H2O -> 1-naphthol + acetate; 1-naphthyl caprate + H2O -> 1-naphthol + caprate; 1-naphthyl myristate + H2O -> 1-naphthol + myristate
Source tissue: culture medium
Variants: preparation of a deletion mutant where the amino acid 104-114 are eliminated. This mutant is catalytically active and can hydrolyze long chain fatty acid esters with much greater efficiency than the wild type AXE II
Subunits: x * 21900, mutant enzyme, SDS-PAGE
Molecular weight: 21900 Da (x * 21900, mutant enzyme, SDS-PAGE)
Temperature optimum: 60 °C (mutant enzyme)
pI: 5.9 (mutant enzyme, isoelectric focusing); 6.8 (recombinant native enzyme)
Thermal stability: 70 °C (mutant enzyme is less stable than the native recombinant protein at 70°C)
Crystal structure: structure is determined by X-ray crystallography at 0.9 resolution
Cloning: native and mutant protein is expressed in Aspergillus nidulans A722
Names used: acetyl xylan esterase II; AXE II

Gordillo, F.; Caputo, V.; Peirano, A.; Chavez, R.; Van Beeumen, J.; Vandenberghe, I.; Claeyssens, M.; Bull, P.; Ravanal, M.C.; Eyzaguirre, J. Penicillium purpurogenum produces a family 1 acetyl xylan esterase containing a carbohydrate-binding module: characterization of the protein and its gene (2006), Mycol. Res., 110, 1129-1139.
Organisms: Talaromyces purpureogenus
Protein: axeA (Q8NJP6) (AXEI precursor; ATCC MYA-38)
Natural substrates and products: it is proposed that AXE I and II act in succession in xylan degradation, first, xylan is attacked by AXE I and other xylanases possessing CBMs (which facilitate binding to lignocellulose), followed by other enzymes acting mainly on soluble substrates
Subunits: x * 36693, calculated from sequence
Molecular weight: 36693 Da (x * 36693, calculated from sequence)
Cloning: expression in Escherichia coli
Names used: AXE I

Nisole, A.; Lussier, F.; Morley, K.L.; Shareck, F.; Kazlauskas, R.J.; Dupont, C.; Pelletier, J.N. Extracellular production of Streptomyces lividans acetyl xylan esterase A in Escherichia coli for rapid detection of activity (2006), Protein Expr. Purif., 46, 274-284.
Organisms: Streptomyces lividans
Cloning: extracellular expression in Escherichia coli with the native signal peptide, and in Escherichia coli with the OmpA signal peptide. Expression in Streptomyces lividans with the native signal peptide is best for high level production, while expression in Escherichi coli using the OmpA secretion signal peptide is best for high-throughput expression and screening of variants in microtiter plate format
Names used: acetyl xylan esterase A

Selig, M.J.; Knoshaug, E.P.; Adney, W.S.; Himmel, M.E.; Decker, S.R. Synergistic enhancement of cellobiohydrolase performance on pretreated corn stover by addition of xylanase and esterase activities (2008), Bioresour. Technol., 99, 4997-5005.
Organisms: Trichoderma reesei, Trichoderma reesei QM9414
Protein: axe1 (Q99034) [Trichoderma reesei, Trichoderma reesei QM9414]
Substrates and products: p-nitrophenyl acetate + H2O -> p-nitrophenol + acetate [Trichoderma reesei, Trichoderma reesei QM9414]
Localisation: extracellular [Trichoderma reesei]
Source tissue: culture supernatant [Trichoderma reesei]
Thermal stability: up to 50°C for incubation times up to 120 h [Trichoderma reesei]
Cloning: expression in Aspergillus awamori [Trichoderma reesei]
Purification: ammonium sulfate precipitation, centrifugation, hydrophobic interaction chromatography [Trichoderma reesei]
Application: biofuel production (significant increases in the depolymerisation of corn stover cellulose by cellobiohydrolase I (Cel7A) from Trichoderma reesei are observed using small quantities of purified endocylanase (XynA), ferulic acid esterase (FaeA), and acetyl xylan esterase (Axe1)) [Trichoderma reesei]
Names used: acetyl xylan esterase [Trichoderma reesei]; Axe1 [Trichoderma reesei]

Yang, C.; Liu, W. Purification and properties of an acetylxylan esterase from Thermobifida fusca (2008), Enzyme Microb. Technol., 42, 181-186.
Organisms: Thermobifida fusca, Thermobifida fusca NTU22
Substrates and products: acetylxylan + H2O -> ? [Thermobifida fusca, Thermobifida fusca NTU22]; p-nitrophenyl acetate + H2O -> p-nitrophenol + acetate [Thermobifida fusca, Thermobifida fusca NTU22]; p-nitrophenyl butyrate + H2O -> p-nitrophenol + butyrate [Thermobifida fusca, Thermobifida fusca NTU22]; p-nitrophenyl caprylate + H2O -> p-nitrophenol + caprylate [Thermobifida fusca, Thermobifida fusca NTU22]; p-nitrophenyl palmitate + H2O -> p-nitrophenol + palmitate [Thermobifida fusca, Thermobifida fusca NTU22]
Inhibitors (-): diisopropyl fluorophosphate [Thermobifida fusca]; Hg2+ [Thermobifida fusca]; phenylmethanesulfonyl fluoride [Thermobifida fusca]; Zn2+ [Thermobifida fusca]
KM: 0.00186 mM for p-nitrophenyl acetate (30°C, pH 8.0) [Thermobifida fusca]
kcat: 47.6 s-1 for p-nitrophenyl acetate (30°C, pH 8.0) [Thermobifida fusca]
Specific activity: 25.6 µmol/min/mg (purified enzyme) [Thermobifida fusca]
Localisation: extracellular [Thermobifida fusca]
Source tissue: culture supernatant [Thermobifida fusca]
Subunits: monomer (1 * 30000, SDS-PAGE) [Thermobifida fusca]; monomer (1 * 28000, gel filtration on Sepharose CL-6B) [Thermobifida fusca]
Molecular weight: 28000 Da (gel filtration on Sepharose CL-6B) [Thermobifida fusca]; 30000 Da (SDS-PAGE) [Thermobifida fusca]
pH optimum: 8 [Thermobifida fusca]
pH range: 5-9 [Thermobifida fusca]
Temperature optimum: 80 °C [Thermobifida fusca]
pI: 6.55 (isoelectric focusing gel electrophoresis) [Thermobifida fusca]
pH stability: 5-9 (4°C, 24 h) [Thermobifida fusca]
Thermal stability: about 70% of the original activity still remains after 3 h at 70°C [Thermobifida fusca]
Cloning: expression in Escherichia coli DH5 alpha [Thermobifida fusca]
Purification: centrifugation, ultrafiltration, gel-filtration chromatography, 4°C [Thermobifida fusca]
Names used: acetylxylan esterase [Thermobifida fusca]

Liu, X.; Ding, S. Molecular characterization of a new acetyl xylan esterase (AXEII) from edible straw mushroom Volvariella volvacea with both de-O-acetylation and de-N-acetylation activity (2009), FEMS Microbiol. Lett., 295, 50-56.
Organisms: Volvariella volvacea, Volvariella volvacea V14
Protein: axeII (B8YIE0) (V14) [Volvariella volvacea, Volvariella volvacea V14]
Substrates and products: acetylated chitosan + H2O -> ? + acetate [Volvariella volvacea, Volvariella volvacea V14]; acetylated colloidal chitin + H2O -> ? + acetate [Volvariella volvacea, Volvariella volvacea V14]; acetylated glycol chitin + H2O -> ? + acetate [Volvariella volvacea, Volvariella volvacea V14]; acetylated xylan + H2O -> xylan + acetate (exhibits activity toward acetylated oat spelt xylan) [Volvariella volvacea, Volvariella volvacea V14]; exhibits activity toward various chitinous substrates, but is totally inactive against 4-methylumbelliferyl acetate, beta-nitrophenyl acetate, xylose tetraacetate, and alpha-naphthyl acetate [Volvariella volvacea, Volvariella volvacea V14]
Metals and ions: Co2+ (is required for catalysis. Enzyme activity increases by 54% on addition of 0.1 mM) [Volvariella volvacea]; Mg2+ (is required for catalysis. 1-10 mM slightly enhance enzyme activity by 11-12%) [Volvariella volvacea]
Inhibitors (-): Co2+ (inhibits at higher (10 mM) concentrations) [Volvariella volvacea]; Cu2+ (1 mM decreases enzyme activity by 12%) [Volvariella volvacea]; EDTA (concentrations greater than 1 mM almost eliminate the activity, but simultaneous addition of Co2+ (1 mM) and Mg2+ (1 mM) restores the activity) [Volvariella volvacea]; Fe2+ (1 mM decreases enzyme activity by 59%) [Volvariella volvacea]; Mn2+ (1 mM decreases enzyme activity by 32%) [Volvariella volvacea]; Zn2+ (1 mM decreases enzyme activity by 67%) [Volvariella volvacea]
KM: 1.42 mg/mL with glycol chitin as substrate, in 50 mM Tris-HCl buffer, pH 7.0, at 60°C for 20 min [Volvariella volvacea]
Specific activity: in 50 mM Tris-HCl buffer, pH 7.0, at 60°C for 20 min: 3448 IU/micromol with acetylated xylan as substrate, 830.9 IU/micromol with glycol chitin as substrate, 306.7 IU/micromol with chitosan as substrate, 361.1 IU/micromol with colloidal chitin as substrate [Volvariella volvacea]
Expression: up-regulated (axeII transcript levels are high when the fungus is grown on oat spelt xylan (highest level), cellobiose, microcrystalline cellulose, carboxymethyl-cellulose, lactose, galactose, and chitin from crab as carbon sources) [Volvariella volvacea]
Source tissue: mycelium (4-day-old cultures) [Volvariella volvacea]
Subunits: x * 29000, SDS-PAGE [Volvariella volvacea]
Molecular weight: 28760 Da (calculated from sequence) [Volvariella volvacea]; 29000 Da (x * 29000, SDS-PAGE) [Volvariella volvacea]
pH optimum: 7 [Volvariella volvacea]
Temperature optimum: 60 °C [Volvariella volvacea]
Thermal stability: 50-60 °C (is very stable at 60°C and, after a 6 h incubation at 50°C, over 95% of the activity remains) [Volvariella volvacea]
Cloning: full-length cDNA or 5'-end DNA fragment subcloned into the pGEM-T vector. Full-length gene encoding the mature esterase fused with a 6-histidine tag attached at the C-terminal and ligated at the EcoR1/Xba1 sites of the Picchia pastoris expression vector pPICZaA to yield the construct pPICZaA-AXEII. Transformed and expressed in Pichia pastoris [Volvariella volvacea]
Purification: AXEII with the 6-histidine tag purified by affinity chromatography using Ni-NTA column [Volvariella volvacea]
Names used: acetyl xylan esterase [Volvariella volvacea]; AXEII [Volvariella volvacea]

Yoshida, S.; Mackie, R.I.; Cann, I.K. Biochemical and domain analyses of FSUAxe6B, a modular acetyl xylan esterase, identify a unique carbohydrate binding module in Fibrobacter succinogenes S85 (2010), J. Bacteriol., 192, 483-493.
Organisms: Fibrobacter succinogenes subsp. succinogenes S85
Protein: Fisuc_1766 (Q9F106)
Substrates and products: insoluble oat spelt xylan -> ?; wild-type protein does not show any binding activity to Avicel. The enzyme is a modular protein comprised of an esterase domain, a carbohydrate-binding module, and a region of unknown function (Fibrobacter succinogenes-specific paralogous module 1, FPm-1). The N-terminal half of Axe6B harbors the activity that cleaves side chain acetyl groups from xylan-like substrates, and the binding of insoluble xylan is determined to originate from FPm-1. Esterase activity is derived from a tetrad composed of Ser44, His273, Glu194, and Asp270, with both Glu194 and Asp270 functioning as helper acids, instead of a single carboxylate residue proposed to initiate catalysis; tetraacetyl-xylopyranoside + H2O -> ? + acetate
KM: 0.07 mM for tetraacetyl-xylopyranoside (mutant TM2, at 37°C, in 100 mM Tris-HCl buffer, pH 7.4, and 3 mM MgCl2); 0.08 mM for tetraacetyl-xylopyranoside (wild-type, at 37°C, in 100 mM Tris-HCl buffer, pH 7.4, and 3 mM MgCl2); 0.09 mM for tetraacetyl-xylopyranoside (mutant TM1, at 37°C, in 100 mM Tris-HCl buffer, pH 7.4, and 3 mM MgCl2); 0.2 mM for tetraacetyl-xylopyranoside (mutants E194A, D270N and D270A, at 37°C, in 100 mM Tris-HCl buffer, pH 7.4, and 3 mM MgCl2); 7 mM for tetraacetyl-xylopyranoside (mutant E194N, at 37°C, in 100 mM Tris-HCl buffer, pH 7.4, and 3 mM MgCl2)
kcat: 1.8 s-1 for tetraacetyl-xylopyranoside (mutant D270A, at 37°C, in 100 mM Tris-HCl buffer, pH 7.4, and 3 mM MgCl2); 2 s-1 for tetraacetyl-xylopyranoside (mutant D270N, at 37°C, in 100 mM Tris-HCl buffer, pH 7.4, and 3 mM MgCl2); 2.8 s-1 for tetraacetyl-xylopyranoside (mutant E194N, at 37°C, in 100 mM Tris-HCl buffer, pH 7.4, and 3 mM MgCl2); 2.9 s-1 for tetraacetyl-xylopyranoside (mutant E194A, at 37°C, in 100 mM Tris-HCl buffer, pH 7.4, and 3 mM MgCl2); 13 s-1 for tetraacetyl-xylopyranoside (mutant TM2, at 37°C, in 100 mM Tris-HCl buffer, pH 7.4, and 3 mM MgCl2); 15 s-1 for tetraacetyl-xylopyranoside (wild-type and mutant TM1, at 37°C, in 100 mM Tris-HCl buffer, pH 7.4, and 3 mM MgCl2)
kcat/KM: 0.4 mM-1 s-1 for tetraacetyl-xylopyranoside (mutant E194N, at 37°C, in 100 mM Tris-HCl buffer, pH 7.4, and 3 mM MgCl2); 9 mM-1 s-1 for tetraacetyl-xylopyranoside (mutant D270A, at 37°C, in 100 mM Tris-HCl buffer, pH 7.4, and 3 mM MgCl2); 10 mM-1 s-1 for tetraacetyl-xylopyranoside (mutant D270N, at 37°C, in 100 mM Tris-HCl buffer, pH 7.4, and 3 mM MgCl2); 14 mM-1 s-1 for tetraacetyl-xylopyranoside (mutant E194A, at 37°C, in 100 mM Tris-HCl buffer, pH 7.4, and 3 mM MgCl2); 170 mM-1 s-1 for tetraacetyl-xylopyranoside (mutant TM1, at 37°C, in 100 mM Tris-HCl buffer, pH 7.4, and 3 mM MgCl2); 190 mM-1 s-1 for tetraacetyl-xylopyranoside (wild-type and mutant TM2, at 37°C, in 100 mM Tris-HCl buffer, pH 7.4, and 3 mM MgCl2)
Variants: D270A (displays catalytic activity against tetraacetyl-xylopyranoside); D270N (displays catalytic activity against tetraacetyl-xylopyranoside); E194A (displays some catalytic activity); E194A/D270A (activity is completely abolished); E194N (exhibits detectable catalytic activity); H273Q (activity is completely abolished); truncational mutant proteins TM1 (esterase domain plus carbohydrate-binding module), TM2 (esterase domain), TM3 (carbohydrate-binding module plus FPm-1 domain), TM4 (carbohydrate-binding module) and TM5 (FPm-1 domain). Truncation of FPm-1 leads to a dramatic reduction of binding activity for the TM1 mutant. TM1 and TM2 have no discernible affinity for insoluble oat spelt xylan, whereas TM3, TM4, and TM5 bind to this substrate; S44G (activity is completely abolished)
pI: 4.6 (mutant TM4, calculated from sequence); 5.2 (mutant TM2, calculated from sequence); 10.1 (mutant TM5, calculated from sequence)
Cloning: genes of wild-type and its truncational mutant proteins (TM1, TM2, TM3, and TM4) amplified and cloned into the pGEM-T vector and subcloned into a modified pET-28a expression vector. Truncated mutant protein TM5 amplified and annealed to the pET-46 Ek/LIC vector. Expressed in Escherichia coli BL21(DE3) CodonPlus RIPL-competent cells
Purification: truncational mutant proteins purified to near homogeneity
Names used: acetyl xylan esterase; Axe6B

Pai, C.; Wu, Z.; Chen, M.; Zeng, Y.; Chen, J.; Duan, C.; Li, M.; Liu, J. Molecular cloning and characterization of a bifunctional xylanolytic enzyme from Neocallimastix patriciarum (2010), Appl. Microbiol. Biotechnol., 85, 1451-1462.
Organisms: Neocallimastix patriciarum, Neocallimastix patriciarum S20
Protein: xynS20E (B8YG19) (gene xynS20E) [Neocallimastix patriciarum, Neocallimastix patriciarum S20]
Substrates and products: 4-methylumbelliferyl acetate + H2O -> 4-methylumbelliferol + acetate [Neocallimastix patriciarum, Neocallimastix patriciarum S20]; acetylxylan + H2O -> ? [Neocallimastix patriciarum, Neocallimastix patriciarum S20]; beechwood xylan + H2O -> ? [Neocallimastix patriciarum, Neocallimastix patriciarum S20]; beta-D-xylose tetraacetate + H2O -> ? [Neocallimastix patriciarum]; birchwood xylan + H2O -> ? [Neocallimastix patriciarum]; the bifunctional acetylxylan esterase/xylanase shows xylanase and acetylxylan esterase activities on birchwood xylan [Neocallimastix patriciarum, Neocallimastix patriciarum S20]; oat spelt xylan + H2O -> ? [Neocallimastix patriciarum, Neocallimastix patriciarum S20]
KM: 16.72 mM for birchwood xylan (pH 8.2, 58°C) [Neocallimastix patriciarum]
Specific activity: 273.7 µmol/min/mg (acetylxylan esterase activity on birchwood xylan, pH 8.2, 58°C, purified recombinant enzyme) [Neocallimastix patriciarum]; 557.9 µmol/min/mg (acetylxylan esterase activity on oat spelt xylan, pH 8.2, 58°C, purified recombinant enzyme) [Neocallimastix patriciarum]; 580.3 µmol/min/mg (acetylxylan esterase activity on 4-methylumbelliferyl acetate, pH 8.2, 58°C, purified recombinant enzyme) [Neocallimastix patriciarum]; 873.1 µmol/min/mg (acetylxylan esterase activity on beechwood xylan, pH 8.2, 58°C, purified recombinant enzyme) [Neocallimastix patriciarum]; 1228 µmol/min/mg (acetylxylan esterase activity on beta-D-xylose tetraacetate, pH 8.2, 58°C, purified recombinant enzyme) [Neocallimastix patriciarum]; 2614 µmol/min/mg (acetylxylan esterase activity on acetylxylan, pH 8.2, 58°C, purified recombinant enzyme) [Neocallimastix patriciarum]
Subunits: XynS20E contains a putative conserved domain of carbohydrate esterase family 1 at the N-terminus and a putative conserved domain of glycosyl hydrolase family 11 at the C-terminus [Neocallimastix patriciarum]
pH optimum: 8.2 (carbohydrate esterase activity) [Neocallimastix patriciarum]
Temperature optimum: 58 °C (carbohydrate esterase activity) [Neocallimastix patriciarum]
Cloning: cloning of a bifunctional acetylxylan esterase/xylanase, XynS20E, DNA and amino acid sequence determination and analysis, sequence comparison, recombinant expression in Escherichia coli strain BL21 [Neocallimastix patriciarum]
Purification: recombinant enzyme from Escherichia coli strain BL21 by nickel affinity chromatography and gel filtration [Neocallimastix patriciarum]
Names used: bifunctional acetylxylan esterase/xylanase [Neocallimastix patriciarum]; XynS20E [Neocallimastix patriciarum]

Huang, Y.C.; Chen, G.H.; Chen, Y.F.; Chen, W.L.; Yang, C.H. Heterologous expression of thermostable acetylxylan esterase gene from Thermobifida fusca and its synergistic action with xylanase for the production of xylooligosaccharides (2010), Biochem. Biophys. Res. Commun., 400, 718-723.
Organisms: Thermobifida fusca, Thermobifida fusca NTU22
Protein: gene axe [Thermobifida fusca, Thermobifida fusca NTU22]
Substrates and products: determination of xylanase activity by measuring the release of reducing sugars from oat-spelt xylan, production of xylobiose, xylotriose and xylotetrose by a crude enzyme extract. The purified recombinant His-tagged acetylxylan esterase has broad substrate specificity for various carboxyl esters. Among the polyoxyethylenesorbate esters tested, the enzyme has the highest activity for polyoxyethylenesorbate monolaurate, but moderate or little activity for longer acyl chains. The enzyme is able to hydrolyze both acetylxylan and acetylcellulose, but acetylxylan has a better hydrolytic rate [Thermobifida fusca, Thermobifida fusca NTU22]
Specific activity: 109100 µmol/min/mg (purified recombinant His-tagged enzyme, pH 7.5, 60°C) [Thermobifida fusca]
pH optimum: 7.5 (recombinant His-tagged enzyme) [Thermobifida fusca]
Temperature optimum: 60 °C (recombinant His-tagged enzyme) [Thermobifida fusca]
Thermal stability: 60 °C (purified recombinant His-tagged acetylxylan esterase, 3 h, 70% of maximal activity remaining) [Thermobifida fusca]
Cloning: gene axe, DNA and amino acid sequence determination and analysis, sequence comparisons, heterologous expression of His-tagged thermostable acetylxylan esterase gene in Escherichia coli [Thermobifida fusca]
Purification: recombinant thermostable His-tagged acetylxylan esterase from Escherichia coli by nickel affinity chromatography [Thermobifida fusca]
Application: synthesis (use of thermostable acetylxylan esterase from Thermobifida fusca and its synergistic action with xylanase for the production of xylooligosaccharides, overview. Cooperative enzymatic treatment of oat-spelt xylan by transformant xylanase and acetylxylan esterase) [Thermobifida fusca]

Montoro-Garcia, S.; Gil-Ortiz, F.; Garcia-Carmona, F.; Polo, L.M.; Rubio, V.; Sanchez-Ferrer, A. The crystal structure of the cephalosporin deacetylating enzyme acetyl xylan esterase bound to paraoxon explains the low sensitivity of this serine hydrolase to organophosphate inactivation (2011), Biochem. J., 436, 321-330.
Organisms: Bacillus pumilus, Bacillus pumilus CECT 5072
Protein: axe (Q9K5F2) [Bacillus pumilus, Bacillus pumilus CECT 5072]
Substrates and products: Ser181, His298, and Asp269 form the catalytic triad, substrate binding and active site structure, overview [Bacillus pumilus, Bacillus pumilus CECT 5072]
Inhibitors (-): di-isopropylfluorophosphate [Bacillus pumilus]; diethyl phosphate (AXE shows low sensitivity to the organophosphate, binding structure, overview) [Bacillus pumilus]; dimethyl 4-nitrophenyl phosphate [Bacillus pumilus]; paraoxon (binding structure, overview) [Bacillus pumilus]
Subunits: structure analysis overview, the three-helix bundle insertion of the enzyme may play a key role in hexamer formation, since it interacts with one subunit of the adjacent trimer and with another from the same trimer [Bacillus pumilus]
pH optimum: 7 (assay at) [Bacillus pumilus]
Crystal structure: purified recombinant enzyme free or in complex with paraoxon or diethyl phosphate, sparse matrix sitting drop vapour diffusion sampling procedure, 21°C, mixing of 0.0004 ml of protein solution, containing 8 mg/ml protein in 0.05 M Tris-HCl, pH 8.0, alone or supplemented with 0.5 mM paraoxon, with 0.0004 ml of reservoir solution containing 0.2 M MgCl2, 0.1 M HEPES, pH 7.5, and 30% w/v PEG 400, for enzyme in complex with diethyl phosphate, 0.2 M ammonium acetate, 0.1 M Bis-Tris, pH 5.5, and 45% v/v 2-methyl-2,4-pentanediol is used as the crystallization solution, X-ray diffraction structure determination and analysis at 1.9-2.7 A resolution, molecular replacement [Bacillus pumilus]
Cloning: gene axe, expression of His6-tagged enzyme in Escherichia coli strain Rosetta (DE3) pLys [Bacillus pumilus]
Purification: recombinant His6-tagged enzyme from Escherichia coli by nickel affinity chromatography, gel filtration, and ultrafiltration [Bacillus pumilus]
Names used: acetyl xylan esterase [Bacillus pumilus]; acetyl xylan esterase/cephalosporin acetyl hydrolase [Bacillus pumilus]; AXE/CAH [Bacillus pumilus]; the enzyme belongs to the superfamily of serine hydrolases [Bacillus pumilus]

Huang, Y.C.; Chen, Y.F.; Chen, C.Y.; Chen, W.L.; Ciou, Y.P.; Liu, W.H.; Yang, C.H. Production of ferulic acid from lignocellulolytic agricultural biomass by Thermobifida fusca thermostable esterase produced in Yarrowia lipolytica transformant (2011), Biores. Technol., 102, 8117-8122.
Organisms: Thermobifida fusca, Thermobifida fusca NTU22
Protein: gene axe [Thermobifida fusca, Thermobifida fusca NTU22]
Natural substrates and products: the enzyme performs production of ferulic acid from lignocellulolytic agricultural biomass. Rice bran, wheat bran, bagasse and corncob are used as hydrolysis substrates for the esterase in combination with xylanase, with corncob giving the best ferulic acid yield, rice bran and bagasse are poor sources [Thermobifida fusca, Thermobifida fusca NTU22]
Substrates and products: 4-nitrophenyl acetate + H2O -> 4-nitrophenol + acetate [Thermobifida fusca, Thermobifida fusca NTU22]
Specific activity: 41.11-70.94 U/ml esterase activity in the fermentation broth of recombinant Yarrowia lipolytica strain P01g [Thermobifida fusca]
Localisation: extracellular [Thermobifida fusca]
pH optimum: 8 [Thermobifida fusca]
Temperature optimum: 60 °C [Thermobifida fusca]
pH stability: 6-10 (purified recombinant enzyme, stable at 4°C for 24 h) [Thermobifida fusca]
Thermal stability: 60 °C (purified recombinant enzyme, about 70% of the original esterase activity remains after heat treatment for 3 h) [Thermobifida fusca]
Cloning: expression of the His-tagged extracellular enzyme in Yarrowia lipolytica strain P01g [Thermobifida fusca]
Purification: recombinant His-tagged extracellular enzyme 1.73fold from Yarrowia lipolytica strain P01g by nickel affinity chromatography [Thermobifida fusca]
Names used: acetyl xylan esterase [Thermobifida fusca]; AXE [Thermobifida fusca]; acetyl xylan esterase Axe belongs to the carbohydrate esterase family 11 [Thermobifida fusca]

Pouvreau, L.; Jonathan, M.; Kabel, M.; Hinz, S.; Gruppen, H.; Schols, H. Characterization and mode of action of two acetyl xylan esterases from Chrysosporium lucknowense C1 active towards acetylated xylans (2011), Enzyme Microb. Technol., 49, 312-320.
Organisms: Chrysosporium lucknowense, Chrysosporium lucknowense C1
Protein: F2X2F9, F2X2G0 (F2X2F9: gene axe2; accession number is VKM F-3500D of the All-Russian Collection of Microorganisms of Russian Academy of Sciences; F2X2G0: gene axe3; accession number is VKM F-3500D of the All-Russian Collection of Microorganisms of Russian Academy of Sciences) [Chrysosporium lucknowense, Chrysosporium lucknowense C1]
Natural substrates and products: acetyl xylan esterase Axe2 is able to hydrolyze acetyl groups both from simple acetylated xylo-oligosaccharides and complex non-soluble acetylglucuronoxylan. Axe2 has a clear preference for acetylated xylo-oligosaccharides with a high degree of substitution. For Axe2 the size of the oligomer is irrelevant. Even though there is difference in substrate affinity towards acetylated xylooligosaccharides from Eucalyptus wood, the final hydrolysis products are the same for Axe2 and Axe3: xylo-oligosaccharides containing one acetyl group located at the non-reducing xylose residue that remains, overview [Chrysosporium lucknowense, Chrysosporium lucknowense C1]; acetyl xylan esterase Axe3 is able to hydrolyze acetyl groups both from simple acetylated xylo-oligosaccharides and complex non-soluble acetylglucuronoxylan. Axe3 shows no preference for acetylated xylo-oligosaccharides with a high degree of substitution. Axe3 has a preference for large acetylated xylo-oligosaccharides when compared to smaller acetylated xylo-oligosaccharides. Even though there is difference in substrate affinity towards acetylated xylooligosaccharides from Eucalyptus wood, the final hydrolysis products are the same for Axe2 and Axe3: xylo-oligosaccharides containing one acetyl group located at the non-reducing xylose residue that remains, overview [Chrysosporium lucknowense, Chrysosporium lucknowense C1]
Substrates and products: 4-nitrophenyl acetate + H2O -> 4-nitrophenol + acetate [Chrysosporium lucknowense, Chrysosporium lucknowense C1]; Ac-MeGlcAXylan + H2O -> ? (a xylan polymer containing 4-O-methyl-D-glucopyranosyl uronic acid and acetyl groups) [Chrysosporium lucknowense, Chrysosporium lucknowense C1]; acetylated xylan + H2O -> ? (from Eukalyptus wood) [Chrysosporium lucknowense, Chrysosporium lucknowense C1]; acetylated xylooligosaccharide + H2O -> ? [Chrysosporium lucknowense, Chrysosporium lucknowense C1]; acetyl xylan esterase Axe2 shows no activity with 4-nitrophenyl acetate, methyl ferulate, methyl sinapate, and methyl caffeate [Chrysosporium lucknowense, Chrysosporium lucknowense C1]; acetyl xylan esterase Axe3 shows no activity with methyl ferulate, methyl sinapate, and methyl caffeate [Chrysosporium lucknowense, Chrysosporium lucknowense C1]
pH optimum: 7 [Chrysosporium lucknowense]
Temperature optimum: 40 °C [Chrysosporium lucknowense]
Names used: acetyl xylan esterase [Chrysosporium lucknowense]; Axe2 [Chrysosporium lucknowense]; Axe3 [Chrysosporium lucknowense]; acetyl xylan esterase Axe2 belongs to the carbohydrate esterase family 5 [Chrysosporium lucknowense]; acetyl xylan esterase Axe3 belongs to the carbohydrate esterase family 1 [Chrysosporium lucknowense]

Agger, J.; Viks?-Nielsen, A.; Meyer, A.S. Enzymatic xylose release from pretreated corn bran arabinoxylan: differential effects of deacetylation and deferuloylation on insoluble and soluble substrate fractions (2010), J. Agric. Food Chem., 58, 6141-6148.
Organisms: Favolaschia sp.
Natural substrates and products: the enzyme releases xylose from insoluble material of pretreated destarched corn bran, overview
Substrates and products: 4-nitrophenyl acetate + H2O -> 4-nitrophenol + acetate
Source tissue: commercial preparation
pH optimum: 5 (assay at)
Temperature optimum: 50 °C (assay at)
Thermal stability: 50 °C (24 h, pH 5.0, stable)
Names used: acetyl xylan esterase; AXE